L-histidine degradation into L-glutamate in Bacillus cereus (strain ATCC 10987 / NRS 248)

Class: Amino-acid degradation

Sub-pathway: N-formimidoyl-L-glutamate from L-histidine
Step 1 of 3: Histidine ammonia-lyase, gene hutH (BCE_3680), UniProt Q733H8, EC 4.3.1.3
  L-histidine = trans-urocanate + NH4(+) [RHEA:21232]
  Location: Cytoplasm
  Evidence for the pathway: by sequence model
Step 2 of 3: Urocanate hydratase, gene hutU (BCE_3679), UniProt Q733H9, EC 4.2.1.49
  4-imidazolone-5-propanoate = trans-urocanate + H2O [RHEA:13101]
  Cofactors: NAD(+)
  Location: Cytoplasm
  Function: Catalyzes the conversion of urocanate to 4-imidazolone-5-propionate.
  Evidence for the pathway: by sequence model
Step 3 of 3: Imidazolonepropionase, gene hutI (BCE_3678), UniProt Q733I0, EC 3.5.2.7
  4-imidazolone-5-propanoate + H2O = N-formimidoyl-L-glutamate [RHEA:23660]
  Cofactors: Zn(2+), Fe(3+)
  Location: Cytoplasm
  Evidence for the pathway: by sequence model
